Organism: Homo sapiens

Complexes listed under this subunit:
- [this subunit] x2 [PDB; PDB:1yz4]

Subunit: DUSP15